Reaction: selenocystathionine L-homocysteine-lyase (deaminating)
KEGG reaction R04941

[Equation]
L-Selenocystathionine + H2O <=> Selenohomocysteine + Ammonia + Pyruvate

[Compounds]
- H2O (C00001, H2O)
- Ammonia (C00014, NH3)
- Pyruvate (C00022, C3H4O3)
- Selenohomocysteine (C05698, C4H9NO2Se)
- L-Selenocystathionine (C05699, C7H14N2O4Se)

[Substrate-product pairs]
- Selenohomocysteine / L-Selenocystathionine (RC00056)
- Pyruvate / L-Selenocystathionine (RC01245)

[Pathways]
- Selenocompound metabolism (map00450)
- Metabolic pathways (map01100)

[Enzymes]
- cysteine-S-conjugate beta-lyase (EC 4.4.1.13)

[Orthologs]
- kynurenine---oxoglutarate transaminase / cysteine-S-conjugate beta-lyase / glutamine---phenylpyruvate transaminase (CCBL, K00816): human KYAT3, KYAT1
- cysteine-S-conjugate beta-lyase (metC, K01760): budding yeast IRC7, STR3; Arabidopsis CBL; E. coli metC
- cysteine-S-conjugate beta-lyase (patB, malY, K14155): E. coli malY

[Comment]
- multi-step reaction
